Organism: Pseudomonas aeruginosa PAO1
Location: Cytoplasmic Membrane
General function: regulation of transcription, DNA-templated
Specific function: DNA binding

Protein: hypothetical protein (PA1960)